dai-kenchu-to
Mus musculus, Comparative Toxicogenomics Database, MeSH C121414

Interactions in context:
- dai-kenchu-to inhibits the reaction [Trinitrobenzenesulfonic Acid results in increased expression of IFNG] (PMID 21122500)
- dai-kenchu-to inhibits the reaction [Trinitrobenzenesulfonic Acid results in increased expression of TNF] (PMID 21122500)
